A human gene variant entry

Variations:
mutations amenable to exon 51 skipping
mutations amenable to exon 53 skipping
mutations amenable to exon 45 skipping

Networks:
Cytoskeleton in muscle cells (nt06539)

Diseases:
Dystrophinopathies (H00562)
Duchenne muscular dystrophy (H01963)

Drugs that target it:
Casimersen: D11988<US>
Delandistrogene moxeparvovec: D12633<US>
Eteplirsen: D09900<US>
Golodirsen: D11707<US>
Viltolarsen: D11528<JP/US>
Zeleciment rostudirsen: D13292

This variant is DMD mutation.
KEGG variant 1756v1, Homo sapiens
Type: Loss of function
Gene: DMD  dystrophin isoform Dp427m

References:
Lim KR et al. Eteplirsen in the treatment of Duchenne muscular dystrophy. Drug Des Devel Ther 11:533-545 (2017) doi:10.2147/DDDT.S97635
Rodrigues M and Yokota T. An Overview of Recent Advances and Clinical Applications of Exon Skipping and Splice Modulation for Muscular Dystrophy and Various Genetic Diseases. Methods Mol Biol 1828:31-55 (2018) doi:10.1007/978-1-4939-8651-4_2
